HDAC3: pathway-derived functional interactions
Reactome functional interaction network. Organism: Homo sapiens.

- HDAC3 acts on [activation, same complex, same reaction, shared input] RBBP4.
- HDAC3 acts on [activation, same complex, same reaction] RBBP7.
- HDAC3 acts on [activation, same complex, shared input] H4C1.
- HDAC3 acts on [activation, same complex] EED, EZH2, SUZ12.
- HDAC3 acts on [activation, shared input] NCOA3, RELA.
- HDAC3 acts on [activation] CBX1, DAXX, PML.
- HDAC3 acts on [catalysis, same complex, shared input] STAT3.
- HDAC3 acts on and is inhibited (-) by [activation, inhibition] TRIM28.
- HDAC3 inhibits (-) and is acted on by [activation, catalysis, inhibition, shared input] NCOA6.
- HDAC3 inhibits (-) and is acted on by [activation, inhibition, same complex, shared input] NRIP1, PPARA, RB1, RXRA, TBL1X, TBL1XR1.
- HDAC3 inhibits (-) and is acted on by [activation, inhibition, shared input] CARM1, CHD9, CREBBP, EP300, HELZ2, MED1, NCOA1, NCOA2, PPARGC1A, SMARCD3, TGS1.
- HDAC3 inhibits (-) and is acted on by [activation, inhibition] ATF2, BMAL1, CEBPA, CLOCK, CREB1, CRTC1, CRTC2, CRTC3, EGR1, MAF, MAF1, MEF2D, NPAS2, RAI1, RORA, RORB, RORC, SIRT1, TP53, WWTR1.
- HDAC3 is acted on by [activation, inhibition, same complex, shared input] PPARG.
- HDAC3 is acted on by [activation, inhibition] MEF2C.
- HDAC3 is acted on by [activation, same complex, shared input] RUNX2.
- HDAC3 is acted on by [activation, same reaction] TNF, TNFRSF1A.
- HDAC3 is acted on by [activation] BTRC, CBFB, CDK5.
- HDAC3 is acted on by [catalysis, shared input] ASH2L, DPY30, KDM6A, KMT2C, KMT2D, PAGR1, PAXIP1, RBBP5, WDR5.
- HDAC3 is functionally linked, without direction, to [same complex, same reaction, shared input] HDAC4, MAX, MYC.
- HDAC3 is functionally linked, without direction, to [same complex, shared input] CCT2, CCT3, CCT4, CCT5, CCT6A, CCT7, CCT8, E2F1, E2F2, E2F3, GATA1, GATA2, H3-3A, H3C1, H3C15, HDAC7, MECP2, NCOR1, NCOR2, NFKBIA, NR1D1, NR2C1, PRDM4, RARA, RARB, RARG, RBPJ, RXRB, RXRG, SNW1, TCP1, TFDP1, TLE1, TLE2, TLE3, TLE4, TLE5, YY1, ZNF521.
- HDAC3 is functionally linked, without direction, to [same complex] AJUBA, DKFZP761C0417, GPS2, NR1H2, NR1H3, NR2E1.
- HDAC3 is functionally linked, without direction, to [same reaction, shared input] HDAC1.
- HDAC3 is functionally linked, without direction, to [same reaction] CALM3, CHD3, CHD4, HDAC2, JUN, MBD3, MECOM, MTA1, MTA2, MTA3, SALL4, SNAI1, SNAI2, UBE2I, YAP1, ZBTB17.
- HDAC3 is functionally linked, without direction, to [shared input] CCNC, CDK19, CDK8, FABP1, FABP4, FAM120B, MED10, MED11, MED12, MED13, MED13L, MED14, MED15, MED16, MED17, MED18, MED19, MED20, MED21, MED22, MED23, MED24, MED25, MED26, MED27, MED28, MED29, MED30, MED31, MED4, MED6, MED7, MED8, MED9, NFKB1, NOTCH1, POLR2A, POLR2B, POLR2C, POLR2D, POLR2E, POLR2F, POLR2G, POLR2H, POLR2I, POLR2J, POLR2K, POLR2L, THRAP3.
- HDAC3 is inhibited by (-) [inhibition] CAMK4, PRKACA.